Operon: acrD
Species: Escherichia coli K-12 MG1655
Database: RegulonDB 14.5
Location: 2587595-2590708, forward strand
Promoter sequences: the transcription start is the capital letter

Genes in order:
1. acrD (b2470): multidrug efflux pump RND permease AcrD

Transcription units:
- acrD, from promoter acrDp2 (sigma54), start -45 from acrD, sequence atttacattaactcctttttttctccacgattggctcgtaccttgccgctacagtgaagcAagtcaagcctacaacgatac; activated by CpxR-phosphorylated, BaeR-phosphorylated. Unrated evidence, PMID 15686558, 17426813.
- acrD, from promoter acrDp (sigma70), start -120 from acrD, sequence aaagtcagttaatgtaatgcctcctactgaccaaagaatacttgcacttaaggttcagtaTaaaagggcatgataatttac; activated by EvgA-phosphorylated. Unrated evidence, PMID 15686558, 17426813.
